Relations between molecules in a Homo sapiens pathway from PathBank.
These relations were computed from reaction records, so a cited paper may support only one of the underlying steps.

ACAT1 catalyses a step that precedes the step catalysed by ACAT2 [PMID 5725512, 15733928, 17371050]; HMGCS2 [PMID 676035, 3709573, 5725512, 7893153, 11479731, 17371050].
ACAT2 catalyses a step that precedes the step catalysed by ACAT1 [PMID 5725512, 15733928, 17371050]; HMGCS2 [PMID 1358203, 7893153, 15733928].
CYP51A1 catalyses a step that precedes the step catalysed by TM7SF2 [PMID 2007571, 3771545, 8619637, 11969204, 12618959, 16784888 and 1 more].
DHCR24 catalyses a step that precedes the step catalysed by CYP51A1, MSMO1; EBP [PMID 10391218, 10391219, 11519011, 14404284, 17984220, 19520779 and 2 more]; SC5D [PMID 3037232, 10344195, 10786622, 11519011, 12189593, 17984220 and 2 more].
EBP catalyses a step that precedes the step catalysed by DHCR24 [PMID 3037232, 9894009, 10391219, 11519011, 12133002, 17984220 and 2 more]; SC5D [PMID 2422166, 3997841, 9291139, 9894009, 10344195, 10391218 and 8 more].
FDFT1 catalyses a step that precedes the step catalysed by SQLE [PMID 7864626, 10666321, 10896663].
FDPS catalyses a step that precedes the step catalysed by GGPS1 [PMID 7295734, 9741684, 10026212, 16684881, 16698791, 33246356].
GGPS1 catalyses a step that precedes the step catalysed by FDPS [PMID 7295734, 9741684, 10026212, 16684881, 16698791, 33246356].
HMGCS2 catalyses a step that precedes the step catalysed by ACAT1 [PMID 676035, 3709573, 5725512, 7893153, 11479731, 17371050]; ACAT2 [PMID 1358203, 7893153, 15733928].
LSS catalyses a step that precedes the step catalysed by CYP51A1 [PMID 2007571, 3771545, 5918048, 8593458, 8619637, 11969204 and 2 more]; DHCR24 [PMID 1577721, 3356951, 3746668, 5918048, 8593458, 14404284 and 3 more].
MSMO1 catalyses a step that precedes the step catalysed by NSDHL [PMID 240818, 4401584, 7228857, 8663358, 10710235, 12829805 and 1 more].
MVD catalyses a step that precedes the step catalysed by FDPS [PMID 7295734, 8188698, 8626466, 9741684, 10026212, 16684881 and 2 more]; GGPS1 [PMID 6833883, 8626466, 9741684, 10026212, 16684881, 16698791 and 6 more].
NSDHL catalyses a step that precedes the step catalysed by HSD17B7 [PMID 4401584, 10710235, 11969204, 12829805, 14506130].
SC5D catalyses a step that precedes the step catalysed by DHCR24, EBP.
SQLE catalyses a step that precedes the step catalysed by LSS [PMID 5918048, 8593458, 10666321, 14766201].
TM7SF2 catalyses a step that precedes the step catalysed by DHCR24; MSMO1 [PMID 16784888].
4a-Carboxy-4b-methyl-5a-cholesta-8,24-dien-3b-ol is consumed under control of NSDHL.
Coenzyme A is consumed under control of ACAT1, ACAT2.
Each of acetoacetyl-CoA, acetyl-CoA is consumed under control of ACAT1, ACAT2, HMGCS2.
water is consumed under control of HMGCS2.
squalene is consumed under control of SQLE [PMID 10666321].
(S)-2,3-epoxysqualene is consumed under control of LSS [PMID 5918048, 8593458, 14766201, 17925399, 17925400, 18830876 and 1 more].
(3S)-3-hydroxy-3-methylglutaryl-CoA is consumed under control of HMGCR [PMID 2991281, 6833883, 17015489, 18216769].
hexadecanoic acid is consumed under control of LIPA, SOAT1.
(R)-5-diphosphomevalonic acid is consumed under control of MVD [PMID 6833883, 8188698, 8626466, 17015489, 18216769].
prenyl diphosphate is consumed under control of FDPS, GGPS1 [PMID 9741684, 10026212, 16684881, 33246356]; IDI1.
cholesterol is consumed under control of DHCR24, LIPA; SOAT1 [PMID 8049197, 8407899, 9020103, 9756920, 9857049, 10438503 and 4 more].
5alpha-cholesta-7,24-dien-3beta-ol is consumed under control of DHCR24 [PMID 3037232, 11519011, 17984220, 19520779, 19520780].
lanosterol is consumed under control of CYP51A1 [PMID 2007571, 3771545, 8619637, 11969204, 18694951, 20149798]; DHCR24 [PMID 1577721, 3356951, 3746668, 14404284, 23050906, 24095826].
isopentenyl diphosphate is consumed under control of FDPS, GGPS1, IDI1.
5alpha-cholest-7-en-3beta-ol is consumed under control of DHCR24; EBP [PMID 11111101]; SC5D [PMID 10344195, 10786622, 12189593, 12812989, 14404284, 26114596].
geranyl diphosphate is consumed under control of FDPS, GGPS1 [PMID 9741684, 10026212, 16684881].
2-trans,6-trans-farnesyl diphosphate is consumed under control of FDFT1.
(R)-5-phosphomevalonic acid is consumed under control of PMVK.
desmosterol is consumed under control of DHCR24 [PMID 6833883, 11519011, 17015489, 17984220, 18216769, 19520779 and 2 more].
cholesta-5,7-dien-3beta-ol is consumed under control of DHCR24, EBP, SC5D.
4,4-dimethyl-5alpha-cholesta-8,14,24-trien-3beta-ol is consumed under control of TM7SF2 [PMID 12618959, 16784888].
zymosterol is consumed under control of DHCR24 [PMID 11519011, 14404284, 17984220, 19520779, 19520780, 26114596]; EBP [PMID 2422166, 9894009, 10391218, 10391219, 12133002].
14-demethyllanosterol is consumed under control of DHCR24, MSMO1.
mevalonic acid is consumed under control of MVK [PMID 9392419].
Each of 7-dehydrodesmosterol, 24,25-dihydrolanosterol is consumed under control of DHCR24.
3-Keto-4-methylzymosterol is consumed under control of HSD17B7.
4a-Carboxy-4b-methyl-5a-cholesta-8,24-dien-3b-ol is used to produce 3-Keto-4-methylzymosterol.
Coenzyme A is used to produce acetyl-CoA.
acetoacetyl-CoA is used to produce (3S)-3-hydroxy-3-methylglutaryl-CoA, Coenzyme A, acetyl-CoA.
acetyl-CoA is used to produce (3S)-3-hydroxy-3-methylglutaryl-CoA, Coenzyme A, acetoacetyl-CoA.
water is used to produce (3S)-3-hydroxy-3-methylglutaryl-CoA, Coenzyme A.
squalene is used to produce (S)-2,3-epoxysqualene [PMID 1964954, 10666321].
(S)-2,3-epoxysqualene is used to produce lanosterol [PMID 5918048, 8593458, 14766201, 17925399, 17925400, 18830876 and 1 more].
(3S)-3-hydroxy-3-methylglutaryl-CoA is used to produce Coenzyme A, mevalonic acid.
hexadecanoic acid is used to produce cholesteryl ester, water.
(R)-5-diphosphomevalonic acid is used to produce isopentenyl diphosphate.
prenyl diphosphate is used to produce isopentenyl diphosphate; geranyl diphosphate [PMID 9741684, 10026212, 16684881, 33246356].
cholesterol is used to produce water; cholesteryl ester [PMID 4335615, 4340992, 8049197, 8407899, 9756920, 9829992 and 7 more]; desmosterol [PMID 11111101].
5alpha-cholesta-7,24-dien-3beta-ol is used to produce 5alpha-cholest-7-en-3beta-ol [PMID 7946524, 17984220, 19520779, 19520780]; 7-dehydrodesmosterol [PMID 3997841, 10344195, 12189593, 12812989].
lanosterol is used to produce 4,4-dimethyl-5alpha-cholesta-8,14,24-trien-3beta-ol [PMID 2007571, 3771545, 7946524, 8619637, 10405341, 11111101 and 2 more]; 24,25-dihydrolanosterol [PMID 14404284, 23050906, 24095826]; formic acid.
isopentenyl diphosphate is used to produce 2-trans,6-trans-farnesyl diphosphate, geranyl diphosphate, prenyl diphosphate.
5alpha-cholest-7-en-3beta-ol is used to produce 5alpha-cholesta-7,24-dien-3beta-ol [PMID 7946524]; 5alpha-cholest-8-en-3beta-ol [PMID 4475632, 5810070, 11111101, 12133002]; cholesta-5,7-dien-3beta-ol [PMID 10344195, 12189593, 12812989, 14404284, 26114596].
geranyl diphosphate is used to produce 2-trans,6-trans-farnesyl diphosphate.
2-trans,6-trans-farnesyl diphosphate is used to produce squalene.
(R)-5-phosphomevalonic acid is used to produce (R)-5-diphosphomevalonic acid.
desmosterol is used to produce cholesterol [PMID 6833883, 11111101, 11519011, 17015489, 17984220, 18216769 and 2 more].
cholesta-5,7-dien-3beta-ol is used to produce 5alpha-cholest-7-en-3beta-ol, 7-dehydrodesmosterol, 8-Dehydrocholesterol, calciol; cholesterol [PMID 9465114, 14404284, 15670717, 26114596].
4,4-dimethyl-5alpha-cholesta-8,14,24-trien-3beta-ol is used to produce 14-demethyllanosterol [PMID 7946524, 9878250, 11969204, 12618959, 16784888].
zymosterol is used to produce 5alpha-cholesta-7,24-dien-3beta-ol [PMID 2422166, 10391218, 10391219]; 5alpha-cholest-8-en-3beta-ol [PMID 9291139, 9638657, 11519011, 12162789, 14404284, 17984220 and 3 more].
14-demethyllanosterol is used to produce 4a-Carboxy-4b-methyl-5a-cholesta-8,24-dien-3b-ol [PMID 6299366, 7430141, 14653780]; 4,4-Dimethyl-5a-cholesta-8-en-3b-ol.
4alpha-methylzymosterol is used to produce zymosterol [PMID 11108725].
mevalonic acid is used to produce (R)-5-phosphomevalonic acid.
7-dehydrodesmosterol is used to produce desmosterol [PMID 9465114, 10329655, 11111101]; cholesta-5,7-dien-3beta-ol.
24,25-dihydrolanosterol is used to produce lanosterol.
3-Keto-4-methylzymosterol is used to produce 4alpha-methylzymosterol.
Each of ACAT1, ACAT2 controls production of Coenzyme A, acetoacetyl-CoA, acetyl-CoA.
CYP51A1 controls production of 4,4-dimethyl-5alpha-cholesta-8,14,24-trien-3beta-ol [PMID 2007571, 3771545, 8619637, 11969204, 20149798]; formic acid.
DHCR24 controls production of 4,4-Dimethyl-5a-cholesta-8-en-3b-ol, 5alpha-cholesta-7,24-dien-3beta-ol, 7-dehydrodesmosterol, cholesta-5,7-dien-3beta-ol, desmosterol, lanosterol; cholesterol [PMID 6833883, 11519011, 17015489, 17984220, 18216769, 19520779 and 2 more]; 5alpha-cholest-8-en-3beta-ol [PMID 11519011, 14404284, 17984220, 19520779, 19520780, 26114596]; 5alpha-cholest-7-en-3beta-ol [PMID 3037232, 11519011, 17984220, 19520779, 19520780]; 24,25-dihydrolanosterol [PMID 1577721, 3356951, 3746668, 14404284, 23050906, 24095826].
EBP controls production of cholesterol; 5alpha-cholesta-7,24-dien-3beta-ol [PMID 2422166, 9894009, 10391218, 10391219, 12133002]; 5alpha-cholest-8-en-3beta-ol [PMID 11111101].
FDFT1 controls production of squalene [PMID 1318747, 7864626, 10896663].
Each of FDPS, GGPS1 controls production of geranyl diphosphate [PMID 9741684, 10026212, 16684881, 33246356]; 2-trans,6-trans-farnesyl diphosphate.
HMGCR controls production of Coenzyme A, mevalonic acid.
HMGCS2 controls production of Coenzyme A; (3S)-3-hydroxy-3-methylglutaryl-CoA [PMID 1358203, 7893153, 11479731].
HSD17B7 controls production of 4alpha-methylzymosterol [PMID 12829805].
IDI1 controls production of prenyl diphosphate [PMID 8806705]; isopentenyl diphosphate.
LIPA controls production of cholesteryl ester, water.
LSS controls production of lanosterol [PMID 5918048, 8593458, 14766201, 17925399, 17925400, 18830876 and 1 more].
MSMO1 controls production of 4a-Carboxy-4b-methyl-5a-cholesta-8,24-dien-3b-ol.
MVD controls production of isopentenyl diphosphate.
MVK controls production of (R)-5-phosphomevalonic acid.
NSDHL controls production of 3-Keto-4-methylzymosterol.
PMVK controls production of (R)-5-diphosphomevalonic acid [PMID 6833883, 11111079, 14729858, 16519518, 17015489, 18216769].
SC5D controls production of 5alpha-cholest-7-en-3beta-ol; cholesta-5,7-dien-3beta-ol [PMID 10344195, 10786622, 12189593, 12812989, 14404284, 26114596].
SOAT1 controls production of water; cholesteryl ester [PMID 8049197, 8407899, 9756920, 10438503, 11584272, 15850387 and 2 more].
SQLE controls production of (S)-2,3-epoxysqualene [PMID 10666321].
TM7SF2 controls production of 14-demethyllanosterol [PMID 12618959, 16784888].
Coenzyme A reacts with acetoacetyl-CoA.
acetoacetyl-CoA reacts with acetyl-CoA, water.
acetyl-CoA reacts with water.
hexadecanoic acid reacts with cholesterol.
prenyl diphosphate reacts with isopentenyl diphosphate.
isopentenyl diphosphate reacts with geranyl diphosphate.

Genes (23): ACAT1, ACAT2, CYP51A1, DHCR24, EBP, FDFT1, FDPS, GGPS1, HMGCR, HMGCS2, HSD17B7, IDI1, LIPA, LSS, MSMO1, MVD, MVK, NSDHL, PMVK, SC5D, SOAT1, SQLE, TM7SF2
Small molecules (35): (3S)-3-hydroxy-3-methylglutaryl-CoA; (R)-5-diphosphomevalonic acid; (R)-5-phosphomevalonic acid; (S)-2,3-epoxysqualene; 14-demethyllanosterol; 2-trans,6-trans-farnesyl diphosphate; 24,25-dihydrolanosterol; 3-Keto-4-methylzymosterol; 4,4-Dimethyl-5a-cholesta-8-en-3b-ol; 4,4-dimethyl-5alpha-cholesta-8,14,24-trien-3beta-ol; 4a-Carboxy-4b-methyl-5a-cholesta-8,24-dien-3b-ol; 4alpha-methylzymosterol; 5alpha-cholest-7-en-3beta-ol; 5alpha-cholest-8-en-3beta-ol; 5alpha-cholesta-7,24-dien-3beta-ol; 7-dehydrodesmosterol; 8-Dehydrocholesterol; Coenzyme A; acetoacetyl-CoA; acetyl-CoA; calciol; cholesta-5,7-dien-3beta-ol; cholesterol; cholesteryl ester; desmosterol; formic acid; geranyl diphosphate; hexadecanoic acid; isopentenyl diphosphate; lanosterol; mevalonic acid; prenyl diphosphate; squalene; water; zymosterol

Pathway: Simvastatin Action Pathway